Organism: Escherichia coli (strain UTI89 / UPEC)

Sub-pathway: 2-hydroxy-3-oxobutyl phosphate from D-ribulose 5-phosphate
Step 1 of 1: 3,4-dihydroxy-2-butanone 4-phosphate synthase, gene ribB (UTI89_C3483), UniProt Q1R6T4, EC 4.1.99.12
  D-ribulose 5-phosphate = (2S)-2-hydroxy-3-oxobutyl phosphate + formate + H(+) [RHEA:18457]
  Cofactors: Mg(2+), Mn(2+)
  Evidence for the pathway: by sequence model

Pathway: riboflavin biosynthesis (cofactor biosynthesis) in Escherichia coli (strain UTI89 / UPEC).
